One subsystem of Curated model of A. baumannii AYE (BioModels MODEL2406250007), a genome-scale metabolic model of Acinetobacter baumannii AYE: 2 reactions and 4 genes.

reaction | equation | compartment | EC | gene rule | PMID
L histidine reversible transport via proton symport | H+ [extracellular space] + L-Histidine [extracellular space] → H+ [cytosol] + L-Histidine [cytosol] | several | - | - | -
L-histidine transport via ABC system | ATP [cytosol] + H2O [cytosol] + L-Histidine [extracellular space] → ADP [cytosol] + H+ [cytosol] + L-Histidine [cytosol] + Phosphate [cytosol] | several | 3.6.3.21 | ABAYE_RS06325 or ABAYE_RS06340 or ABAYE_RS06335 or ABAYE_RS06330 | -

Genes: ABAYE_RS06325, ABAYE_RS06340, ABAYE_RS06335, ABAYE_RS06330

Subsystem: HIS transport